Hereditary nonpolyposis colorectal cancer
KEGG disease H02565
Category: Cancer

Hereditary non-polyposis colorectal cancer (HNPCC) syndrome is characterized by inherited predisposition to early colorectal carcinoma and extracolonic epithelia-derived tumors most often located in the gastrointestinal and urogenital tracts. HNPCC is caused by familial mutations in some of the genes responsible for DNA mismatch repair.

Genes
* (HNPCC1) MSH2 (mutS homolog 2)
* (HNPCC2) MLH1 (mutL homolog 1)
* (HNPCC4) PMS2 (PMS1 homolog 2, mismatch repair system component)
* (HNPCC5) MSH6 (mutS homolog 6)
* (HNPCC6) TGFBR2 (transforming growth factor beta receptor 2)
* (HNPCC7) MLH3 (mutL homolog 3)
* (HNPCC8) EPCAM (epithelial cell adhesion molecule)

Pathways
* Mismatch repair (hsa03430)

Networks
* Mismatch repair (nt06503)

Parent group
* Colorectal cancer
* Solid tumor
* Mismatch repair deficiency

Subgroups
* Lynch syndrome
* Muir-Torre syndrome

Classification
* Human diseases in ICD-11 classification > 02 Neoplasms > Malignant neoplasms, except primary neoplasms of lymphoid, haematopoietic, central nervous system or related tissues > Malignant neoplasms, stated or presumed to be primary, of specified sites, except of lymphoid, haematopoietic, central nervous system or related tissues > Malignant neoplasms of digestive organs > Malignant neoplasms of intestine > Malignant neoplasms of large intestine > 2B90  Malignant neoplasms of colon
* Pathway-based classification of diseases > Replication, repair and transcription > nt06503  Mismatch repair

Cross-references
* ICD-11: 2B90.Y
* MeSH: D003123 D055847
* OMIM: 120435 609310 614337 614350 614331 614385 613244

References
* Zhang CH et al. Detection of hMSH2 and hMLH1 mutations in Chinese hereditary non-polyposis colorectal cancer kindreds. World J Gastroenterol 14:298-302 (2008) PMID:18186571 [MSH2, MLH1]
* Worthley DL et al. Familial mutations in PMS2 can cause autosomal dominant hereditary nonpolyposis colorectal cancer. Gastroenterology 128:1431-6 (2005) PMID:15887124 [PMS2]
* Plaschke J et al. Genomic rearrangements of hMSH6 contribute to the genetic predisposition in suspected hereditary non-polyposis colorectal cancer syndrome. J Med Genet 40:597-600 (2003) PMID:12920072 [MSH6]
* Lu SL et al. HNPCC associated with germline mutation in the TGF-beta type II receptor gene. Nat Genet 19:17-8 (1998) PMID:9590282 [TGFBR2]
* Wu Y et al. A role for MLH3 in hereditary nonpolyposis colorectal cancer. Nat Genet 29:137-8 (2001) PMID:11586295 [MLH3]
* Lynch HT et al. Lynch syndrome-associated extracolonic tumors are rare in two extended families with the same EPCAM deletion. Am J Gastroenterol 106:1829-36 (2011) PMID:21769135 [EPCAM]
